Proposed signaling pathway by which all three PPAR isoforms exert anti-apoptotic actions via 14-3-3E upregulation
Peroxisome Proliferator-Activated Receptors Protect against Apoptosis via 14-3-3. Kenneth K. Wu. PPAR Res. 2010;2010:417646. PMC2938460, F1

Schematic illustration of proposed signaling pathway by which all three PPAR isoforms exert anti-apoptotic actions via 14-3-3ε upregulation.

Candidate Homo sapiens genes, from OCR of the figure and alias matching: AKT1, AKT2, AKT3, RXRA, RXRB, RXRG, PPARA, PPARD, PPARG, BCL2, YWHAQ, BAD, DIABLO, CASP1, CASP2, CASP4, CASP5, CASP6, CASP8, CASP9, CASP10, CASP12, CASP14, CASP3, CASP7
